Curated chemical-gene interactions, Comparative Toxicogenomics Database
Organism: Mus musculus

The compound binds to protein:
- Drd2 (PMID 9808703)

Compound: Tiapamil Hydrochloride (MeSH D013976)
